Possible Homo sapiens genes, matched automatically to the figure's text: CXCL12, TNC, HGF, MMP3, MMP9, MMP2, TGFA, VEGFA, MSC

Caption: Crosstalk between CSCs and their niches. Cells present in the CSC niche produce some factors that stimulate self-renewal and angiogenesis and secrete factors involved in tumor cell invasion and metastasis. MSCs secrete CXCL12, IL-6, and IL-8 (the black arrows indicate the expression promotion) which promote CSC stemness via upregulating NF-κB. To attract more MSCs towards CSCs, the latter also secretes IL-6. Gremlin 1 is an antagonist produced by MSCs to boost up the undifferentiated state. The tumor cells present around the CSC produce IL-4 which stimulates TH2 and further produce TNF-α for upregulating the NF-κB signaling. GM-CSF, G-CSF, and M-CSF are also produced by the same tumor cell to induce the expansion of some immune cells such as TAMs, TANs, MDSCs, and DCs. To enhance the plasticity of CSCs, TNF-α and TGF-β are produced by TAM to promote the NF-κB-dependent or TGF-β-dependent EMT. TGF-β is also being produced by TAMs to stimulate the Treg cells. TAM, Treg, and hypoxic microenvironment also inhibit CD8+ T cell, NK cell cytotoxicity, and phagocytosis of macrophages thus inhibiting immunosurveillance (red arrows depicting inhibition). Hypoxic microenvironment increases the concentration of ROS, promotes cell survival, and induces EMT via the TGF-β signaling pathway. The downregulated c-Myc expression inhibits cell proliferation under hypoxia and enhances stemness. CXCL12 is produced by CAF to promote angiogenesis. Under hypoxic microenvironment, CSCs and ECs produce VEGF, which further induces angiogenesis. Nitric oxide production via the Notch signaling pathways leads to the self-renewal of CSCs. CAFs also produce TNC, HGF, and MMP2/3/9, which help in the enhancement of the Wnt and Notch signaling. It also produces MMP10 which promotes ECM degradation and remodeling thus enhances the CSC's stemness.
Paper: Cancer Stem Cells: From an Insight into the Basics to Recent Advances and Therapeutic Targeting. Shweta Bisht, et al. Stem Cells Int. 2022;2022:9653244. PMC9256444, F2
Pathway figure: Cancer Stem Cells: From an Insight into the Basics to Recent Advances and Therapeutic Targeting
